Exosc10 (MGI:MGI:1355322)
GO-CAM causal activity model. Organism: Mus musculus.

Other statements:
- Exosc10 (located in nucleolus) [author statement supported by traceable reference: PMID 10708524]